Relations of Homo sapiens ST13P7 in Comparative Toxicogenomics Database, through Pathway Commons

ST13P7 is affected by 2,3,7,8-tetrachlorodibenzodioxine [PMID 29704546].